YES1 (Homo sapiens): relations recorded in Comparative Toxicogenomics Database
Pathway Commons computed the links between genes from records about chemicals. Many just mean that two genes share a chemical or a treatment in the cited papers.

YES1 changes the state of VEGFA [PMID 24790010].
YES1 controls expression of EPAS1 [PMID 24790010]; VEGFA [PMID 24790010].
YES1 is affected by 2,4,6-tribromophenol [PMID 31675489]; 2-deoxy-D-glucose [PMID 33770205]; 4,4'-sulfonyldiphenol [PMID 34186270]; 4-hydroxynon-2-enal [PMID 12419474]; Arsenic [PMID 25304211]; Arsenic Trioxide [PMID 18231732]; Bisphenol B [PMID 34186270]; CGP 52608 [PMID 28238834]; Dasatinib; HC toxin [PMID 33770205]; Nicotine [PMID 16949557]; Nor-9-carboxy-delta9-THC [PMID 30521419]; acrolein [PMID 32699268]; aflatoxin B1 [PMID 30157460]; alpha-pinene [PMID 32699268]; antimycin A [PMID 33770205]; aristolochic acid A [PMID 33212167]; benzo[a]pyrene [PMID 27901495, 31255691]; benzo[e]pyrene [PMID 30157460]; bisphenol A [PMID 31675489, 34186270]; bisphenol F [PMID 34186270]; bleomycin A2 [PMID 33770205]; bortezomib [PMID 20977926]; caffeine [PMID 35688186]; chromium(6+) [PMID 12902192].
YES1 is affected by cisplatin [PMID 21274007]; cobalt dichloride [PMID 24790010]; decabromodiphenyl ether [PMID 31675489]; dibenzo[a,l]pyrene [PMID 31255691]; formaldehyde [PMID 23649840]; hydrogen peroxide [PMID 12902192]; irinotecan [PMID 15956246]; ivermectin [PMID 32959892]; methapyrilene [PMID 30157460]; naphthoquinone [PMID 23811387]; ozone [PMID 32699268]; perfluorooctane-1-sulfonic acid [PMID 27153767]; ponatinib [PMID 19878872]; quercetin [PMID 35688186]; sodium arsenite [PMID 12377979]; volatile organic compound [PMID 32699268].
YES1 is in a complex with RORA.